Naxe (MGI:MGI:2180167)
Organism: Mus musculus
Type: Gene Ontology causal activity model

Annotated activities:
- Naxe has NAD(P)HX epimerase activity [GO_REF:0000008]
- Naxe has identical protein binding; input Naxe [PMID 18202122]
Other statements:
- Naxe (located in cell body (part of sperm)) [PMID 18202122]
- Naxe (located in cilium (part of sperm)) [PMID 18202122]
- Naxe (located in extracellular region (adjacent to sperm)) [PMID 18202122]
- Naxe (located in mitochondrion) [PMID 18614015]
- Naxe (located in mitochondrion) [PMID 24611804]
- PR:000044836 (located in cytosol) [PMID 24611804]
- PR:000044836 (located in nucleus) [PMID 24611804]